Curated chemical-gene interactions, Comparative Toxicogenomics Database
Organism: Mus musculus

Interactions in context:
- the compound inhibits the reaction [ABCB1A protein affects the metabolism of Irinotecan] (PMID 24727322)
- the compound inhibits the reaction [ABCB1A protein affects the stability of Everolimus] (PMID 24727322)
- the compound inhibits the reaction [ABCB1B protein affects the metabolism of Irinotecan] (PMID 24727322)
- the compound inhibits the reaction [ABCB1B protein affects the stability of Everolimus] (PMID 24727322)
- the compound inhibits the reaction [ABCG2 protein affects the metabolism of Irinotecan] (PMID 24727322)
- the compound inhibits the reaction [ABCG2 protein affects the stability of Everolimus] (PMID 24727322)

Effects on cell and tissue processes:
- the compound results in decreased chlorinated hydrocarbon catabolic process, in Microsomes, Liver (PMID 28647665)
- [the compound results in decreased chlorinated hydrocarbon catabolic process] which results in decreased hydrolysis of Fluorescent Dyes, in Microsomes, Liver (PMID 28647665)

Compound: bis(4-nitrophenyl)phosphate (MeSH C002887)
